# PRKDC (protein kinase, DNA-activated, catalytic subunit)

Organism: Homo sapiens
Source: PhosphoSitePlus kinase-substrate dataset
Notation: residue and position, then seven residues on each side, with modifiable residues in lower case

Substrates (57):
- PELP1 (proline, glutamate and leucine rich protein 1): S1033 LAPEALPsQGEVERE (in vivo)
- IKBKG (inhibitor of nuclear factor kappa B kinase regulatory subunit gamma): S43 PAMLHLPsEQGAPEt (in vivo and in vitro)
- POU2F1 (POU class 2 homeobox 1): S92 sQPsQQPsVQAAIPQ (in vitro); T226 LQAQNLLtQLPQQsQ (in vitro); S78 QSKSNEEsGDsQQPs (in vitro); T100 VQAAIPQtQLMLAGG (in vitro); T162 ASAATPMtQIPLsQP (in vitro); S167 PMtQIPLsQPIQIAQ (in vitro); S85 sGDsQQPsQPsQQPs (in vitro); S81 SNEEsGDsQQPsQPs (in vitro); S232 LtQLPQQsQANLLQS (in vitro); S147 HsAsQQHsAAGATIS (in vitro); S141 AAAVQQHsAsQQHsA (in vitro); S88 sQQPsQPsQQPsVQA (in vitro); S143 AVQQHsAsQQHsAAG (in vitro)
- SOX2 (SRY-box transcription factor 2): S251 VksEAsssPPVVtSS (in vivo and in vitro)
- FH (fumarate hydratase): T236 IkIGRTHtQDAVPLT in Lyase_1 (in vivo and in vitro)
- ASF1A (anti-silencing function 1A histone chaperone): S192 GWSTSENsLNVMLES (in vivo)
- DCLRE1C (DNA cross-link repair 1C): S503 NDEITDEsLENFPSS (in vitro); S553 QGsQGWDsQSDTVLL (in vitro); S645 NLSTNADsQsssDFE (in vivo and in vitro); S516 SSTVAGGsQsPKLFS (in vivo and in vitro); S548 THITEQGsQGWDsQS (in vitro); S538 HISsQNSsQSTHITE (in vitro); S534 GESTHISsQNSsQST (in vitro)
- NFKB1 (nuclear factor kappa B subunit 1): S20 QMFHLDPsLTHTIFN (in vitro)
- TRIM28 (tripartite motif containing 28): S824 LPGAGLssQELsGGP (in vivo)
- XRCC6 (X-ray repair cross complementing 6): S6 __MsGWEsyykTEGD (in vitro); S51 AsKAMFEsQsEDELT in Ku_N (in vitro); S27 QEENLEAsGDykYsG (in vivo); S33 AsGDykYsGRDsLIF (in vivo)
- TDP1 (tyrosyl-DNA phosphodiesterase 1): S81 PKRQKsGsQEDLGWC (in vivo and in vitro)
- PDX1 (pancreatic and duodenal homeobox 1): T11 EEQYYAAtQLYKDPC (in vitro)
- MED1 (mediator complex subunit 1): T1457 HsKsPAytPQNLDsE (in vivo)
- CASP2 (caspase 2): S139 LSCDYDLsLPFPVCE (in vivo and in vitro)
- PRKAG1 (protein kinase AMP-activated non-catalytic subunit gamma 1): T284 LKCYLHEtLETIINR in CBS (in vivo and in vitro); S192 KPEFMSKsLEELQIG in CBS (in vivo and in vitro)
- POLL (DNA polymerase lambda): T204 EASDGEEtQVSAADL (in vitro)
- MCC (MCC regulator of Wnt signaling pathway): S120 LRsELsQsQHEVNED (in vivo); S118 SELRsELsQsQHEVN (in vivo)
- XRCC1 (X-ray repair cross complementing 1): S371 FANtPKysQVLGLGG in BRCT (in vitro)
- PNKP (polynucleotide kinase 3'-phosphatase): S114 EEtRtPEsQPDtPPG (in vitro); S126 PPGtPLVsQDEKRDA (in vivo and in vitro)
- PRKDC (protein kinase, DNA-activated, catalytic subunit): T3950 GHAFGSAtQFLPVPE in PI3_PI4_kinase (in vivo and in vitro); T2638 VAGQIRAtQQQHDFt in DNAPKcs_CC5 (in vitro); T2609 LtPMFVEtQAsQGtL in DNAPKcs_CC5 (in vivo and in vitro); T2647 QQHDFtLtQTADGRs in DNAPKcs_CC5 (in vivo and in vitro); S2612 MFVEtQAsQGtLQtR in DNAPKcs_CC5 (in vitro); S3205 tPLPEDNsMNVDQDG in FAT (in vitro); S2056 VQsYsYSsQDPRPAT in DNAPKcs_CC3 (in vivo and in vitro)
- SRF (serum response factor): S446 STMQVSHsQVQEPGG (in vitro); S435 LTVLNAFsQAPSTMQ (in vitro)
- NABP2 (nucleic acid binding protein 2): S134 NDSNPSAsQPTTGPS (in vivo and in vitro)
- NHEJ1 (non-homologous end joining factor 1): S55 QVDTSVVsQRAKELN in XLF (in vitro); T266 QLVssAPtLsAPEKE (in vitro); S263 QPEQLVssAPtLsAP (in vitro); S251 AsLQGIDsQCVNQPE (in vitro); S245 PHTSNSAsLQGIDsQ (in vivo and in vitro); T223 DLYMAVTtQEVQVGQ (in vitro); S132 LASPSLVsQHLIRPL in XLF (in vitro)
- AKT1 (AKT serine/threonine kinase 1): S473 RPHFPQFsysAsGtA in Pkinase_C (in vivo and in vitro); T308 kDGAtMKtFCGtPEy in Pkinase (in vivo)
- WRN (WRN RecQ like helicase): S319 SNNLNLLsFEDSTTG (in vitro); S440 DTsYVIEsDEDLEME (in vivo and in vitro); S467 DTsYVIEsDEDLEME (in vivo and in vitro)
- XPA (XPA, DNA damage recognition and repair factor): S196 RSLEVWGsQEALEEA (in vitro); S173 VKkNPHHsQWGDMKL in XPA_C (in vitro)
- CDKN1B (cyclin dependent kinase inhibitor 1B): S140 PkTDPSDsQTGLAEQ (in vitro)
- LIG4 (DNA ligase 4): T650 HLkAPNLtNVNKISN (in vitro)
- MAPKAP1 (MAPK associated protein 1): S186 VYLPLHssQDRLLPM in CRIM (in vivo and in vitro); S367 DGVFEEDsQIDIATV (in vivo and in vitro); S343 DLDSTLEsQSAWEFC (in vivo and in vitro)
- IGFBP3 (insulin like growth factor binding protein 3): S183 KKGHAKDsQRYKVDy (in vivo)
- VCP (valosin containing protein): S784 NQGGAGPsQGsGGGt (in vitro)
- TP53 (tumor protein p53): S37 NVLsPLPsQAMDDLM in TAD2 (in vitro); S9 EEPQsDPsVEPPLsQ in P53_TAD (in vitro); S46 AMDDLMLsPDDIEQW in TAD2 (in vitro); T18 EPPLsQEtFsDLWkL in P53_TAD (in vitro); S20 PLsQEtFsDLWkLLP in P53_TAD (in vitro); S15 PsVEPPLsQEtFsDL in P53_TAD (in vivo and in vitro)
- POLR2A (RNA polymerase II subunit A): S1616 TPQSPSysPtsPsYS in RNA_pol_Rpb1_R (in vitro); S1621 SysPtsPsYSPTSPS in RNA_pol_Rpb1_R (in vitro)
- AIRE (autoimmune regulator): T68 ALLSWLLtQDSTAIL in HSR (in vitro); S156 RGTASPGsQLKAKPP (in vitro)
- HSP90AA1 (heat shock protein 90 alpha family class A member 1): T7 _MPEEtQtQDQPMEE (in vitro); T5 ___MPEEtQtQDQPM (in vitro)
- YBX1 (Y-box binding protein 1): T89 EDVFVHQtAIkkNNP in CSD (in vivo and in vitro)
- FUS (FUS DNA/RNA binding protein): T19 QSYGAYPtQPGQGYs (in vitro); S42 QQSYSGYsQSTDTSG (in vitro); S131 QPQSGSYsQQPSYGG (in vitro); S30 QGYsQQSsQPYGQQS (in vivo and in vitro); T68 sQNTGYGtQSTPQGY (in vitro); T11 NDYtQQAtQSYGAYP (in vitro); S54 TSGYGQSsYSSYGQs (in vitro); S142 SYGGQQQsYGQQQSY (in vitro); S84 STGGYGSsQSsQSSY (in vitro); S117 SGsYGSSsQSSSYGQ (in vitro); S61 sYSSYGQsQNTGYGt (in vitro); S26 tQPGQGYsQQSsQPY (in vivo and in vitro); S87 GYGSsQSsQSSYGQQ (in vitro); T7 _MASNDYtQQAtQSY (in vitro); S112 APSSTSGsYGSSsQS (in vitro)
- RAG2 (recombination activating 2): S365 EQTTFTNsQTSTEDP in RAG2 (in vitro)
- H1-2 (H1.2 linker histone, cluster member): T146 KkAAGGAtPkKSAKK (in vivo and in vitro)
- USF1 (upstream transcription factor 1): S262 RQSNHRLsEELQGLD (in vivo)
- RPA2 (replication protein A2): S29 QsPGGFGsPAPsQAE (in vivo); S4 ____MWNsGFEsyGs (in vivo); S8 MWNsGFEsyGsssyG (in vivo); S33 GFGsPAPsQAEkkSR (in vitro); S23 GAGGYtQsPGGFGsP (in vivo); T21 yGGAGGYtQsPGGFG (in vivo and in vitro)
- TGM2 (transglutaminase 2): T162 ERQEyVLtQQGFIYQ (in vivo)
- GOLPH3 (golgi phosphoprotein 3): T148 KEtQPPEtVQNWIEL in GPP34 (in vivo and in vitro); T143 ALkHVKEtQPPEtVQ in GPP34 (in vivo and in vitro)
- EGR1 (early growth response 1): S301 AFATQSGsQDLKALN (in vivo and in vitro)
- HOXA11 (homeobox A11): T119 ANVYHHPtPAVSSNF in DUF3528 (in vivo); S98 RDCLQAPsAAGVPGD in DUF3528 (in vivo)
- XRCC4 (X-ray repair cross complementing 4): S327 sLEtLRNssPEDLFD in XRCC4 (in vitro); S304 ENsRPDSsLPETSKK in XRCC4 (in vitro); S320 HISAENMsLEtLRNs in XRCC4 (in vivo and in vitro); S260 KDDsIIssLDVtDIA in XRCC4 (in vivo and in vitro); S328 LEtLRNssPEDLFDE in XRCC4 (in vitro)
- PNPT1 (polyribonucleotide nucleotidyltransferase 1): S776 IVMGEPIsQSSSNsQ (in vivo and in vitro)
- XRCC5 (X-ray repair cross complementing 5): S580 GAHFsVSsLAEGsVT (in vitro); S577 EQGGAHFsVSsLAEG (in vitro); T715 KDkPsGDtAAVFEEG (in vitro)
- IRF3 (interferon regulatory factor 3): T135 GGGSTSDtQEDILDE (in vivo and in vitro)
- PARP1 (poly(ADP-ribose) polymerase 1): T594 RSWGRVGtVIGSNkL in WGR (in vivo)
- H2AX (H2A.X variant histone): T136 PsGGkkAtQAsQEy_ (in vivo and in vitro); S139 GkkAtQAsQEy____ (in vivo and in vitro)
- CHEK2 (checkpoint kinase 2): T68 SsLEtVstQELYsIP (in vivo and in vitro); T387 LMRtLCGtPtyLAPE in Pkinase (in vitro); T383 GEtsLMRtLCGtPty in Pkinase (in vitro)
- TOP1 (DNA topoisomerase I): S10 GDHLHNDsQIEADFR (in vitro)
- POU5F1 (POU class 5 homeobox 1): S93 PQGGLEtsQPEGEAG (in vivo and in vitro); S111 EsNsDGAsPEPCtVt (in vivo)
- HNRNPU (heterogeneous nuclear ribonucleoprotein U): S59 AMEPGNGsLDLGGDs (in vivo and in vitro); S59 AMEPGNGsLDLGGDS (in vivo)
- VIM (vimentin): S459 GQVINEtsQHHDDLE (in vitro); S430 LREtNLDsLPLVDtH (in vitro); S56 srsLyAssPGGVyAt in Filament_head (in vitro)
- PPARGC1A (PPARG coactivator 1 alpha): S636 SRRPRyDsYEEYQHE (in vivo)
